AMFR: pathway-derived functional interactions
Reactome functional interaction network. Organism: Homo sapiens.

AMFR acts on [catalysis] RPS27A, UBA52, UBB, UBC.
AMFR is functionally linked, without direction, to [same complex] DERL1, DERL2, NGLY1, OS9, PSMC1, RAD23B, SEL1L, UBXN1, VCP.